dimethylsulfoniopropanoate degradation III (demethylation)

Source: MetaCyc pathway diagram

Processes:
1. a tetrahydrofolate + DMSP => 3-(methylsulfanyl)propanoate + H+ + a 5-methyltetrahydrofolate
   catalysed by: DmdA

Identifier: PWY-6052
